resveratrol biosynthesis

Organism: Arabidopsis thaliana
Source: AraCyc PMN 17

Steps:
1. 2 H+ + (E)-4-coumaroyl-CoA + H2O + 3 malonyl-CoA => 4 coenzyme A + 3 CO2 + 4-coumaroyltriacetate (EC 2.3.1; RXN-7577)
   no enzyme is linked to this step in the database
2. H+ + (E)-4-coumaroyl-CoA + 2 malonyl-CoA => bis-noryangonin + 3 coenzyme A + 2 CO2 (EC 2.3.1; RXN-7575)
   enzyme: bisnoryangonin synthase, encoded by PKSA (AT1G02050), PKSB (AT4G34850); evidence: PMID 20442277. Note: LAP5 (AT4G34850) and LAP6 (AT1G02050) belong to the type III polyketide synthase (PKS) superfamily. In vitro assay of the LAP5 and LAP6 recombinant proteins detected multiple enzyme activities, which however does not include naringenin chalcone synthase activity. The recombinant protein was shown to condense one molecule of 4-coumaroyl-CoA with 2 molecule of malonyl-CoA to form trans- and cis-bisnoryangonin. However bisnoryangonin has been reported as an enzymatic 'derailment' product (i.e., an incomplete biosynthetic product that detaches from the enzyme prior to completion of all the enzymatic steps). In addition, no presence of bisnoryangonin or its glycosides was detected in the Arabidopsis plants, indicating that bisnoryangonin is unlikely the in vivo physiological product of LAP5 and LAP6. The recombinant protein was also shown to catalyze condensation reactions using medium- and long-chain fatty acyl-CoA and malonyl-CoA as starter molecules, resulting in the formation of triketide (major products) and tetraketide (minor products) alpha-pyrone lipids. Again, pyrone lipids were not detected in Arabidopsis developing anthers, where LAP5 and LAP6 are supposed to express and function. As such, the physiological substrates and the biological functions of LAP5 and LAP6 remain unclear.
3. 3 H+ + (E)-4-coumaroyl-CoA + 3 malonyl-CoA => trans-resveratrol + 4 coenzyme A + 4 CO2 (EC 2.3.1.95; RXN-87)
   no enzyme is linked to this step in the database
4. 4-coumaroyltriacetate => 4-coumaroyltriacetate lactone + H2O (RXN-7578; spontaneous)
   follows step 1

Genes (3): LAP6, LAP5, AT4G00040

Identifier: PWY-84
Pathway class: Stilbene Biosynthesis; Stilbene Phytoalexin Biosynthesis
References: PMID 8421520, 9127691, 12697026, 10552833, 2033084, 8083886, 11432743, 2450022, 2200709, 1400374, 18068110, 2103451, 16160820, 11432907, 15517885, 12620343, 1155951, 10469148, 18998157

Summary:
Supporting evidence for this pathway in Arabidopsis thaliana col: Enzyme(s) that catalyzes one or more of the key reactions in this pathway were predicted in Arabidopsis thaliana col. Summary from MetaCyc: General Background Resveratrol (3,5,4'-trihydroxystilbene) is the major polyphenol produced in a restricted number of plant genera with Vitis, Arachis and Pinus as the prime representatives where it is formed as a general response to biotic and abiotic stress. Resveratrol has been recognized as a stilbene-type phytoalexin [PMID 8421520] [PMID 9127691] and represents a parent compound of a family of molecules such as glucosides (e.g. piceid) [PMID 12697026], methylated derivatives (e.g. pterostilbene) and oligomers (α-viniferin, ε-viniferin) [PMID 10552833] with some of them expressing a higher fungicide toxicity than resveratrol itself. The enzyme, stilbene synthase (STS), catalyzing the formation of either resveratrol from p-coumaryl-CoA and/or pinosylvin (pinosylvin metabolism) from cinnamoyl-CoA belongs to the plant specific polyketide synthases and is closely related to the chalcone synthase(s) (CHS) [PMID 2033084] [PMID 8083886]. However, and although both enzymes use the same condensation mechanism up to the tetraketide intermediate the ring closure is different leading to resveratrol via a aldol-type cyclization and decarboxylation (STS) and to naringenin chalcone by means of a Claisen-type cyclization (CHS) [PMID 11432743]. While chalcone synthase is present in most higher plants stilbene synthase has a much more restricted distribution in the plant kingdom. It has been demonstrated that CHS and STS share a high similarity on the DNA and protein level [PMID 2450022] and that the enzyme(s) activity and specificity can be altered by just a few changes on the nucleotide level [PMID 2200709] [PMID 2033084] [PMID 1400374] [PMID 8083886]. In general, although polyketide synthases (PKSs) from flowering plants are very similar in their genetic structure they differ in their substrate specificity, the number of condensation cycles and ring closure mechanism when releasing the products [PMID 18068110]. Stilbenes have been shown to possess a number of attributes that makes them a desirable compound class for genetic engineering. The introduction of stilbene synthase to plant species devoid of this enzymes leads to the formation of resveratrol [PMID 2103451] and its 3-O-glucosid (piceid) [PMID 8421520], at the same time diminishing the content of the antinutritive sinapate esters in Brassica napus [PMID 16160820] (sinapate ester biosynthesis) or enhancing the tolerance against the grapevine mold Botrytis cinera [PMID 11432907]. The often observed glucosylation of resveratrol has been discussed as protective measure to prevent molecules from enzymic oxidation and therefore extending the half-life of these compounds in the cell [PMID 12697026]. The increase or introduction of resveratrol and its derivatives in plants is highly beneficial for the human diet since stilbenes have been demonstrated to have cardioprotective effects and anticancer properties [PMID 15517885] [PMID 9127691]. About This Pathway Resveratrol is synthesized from p-coumaroyl-CoA and 3 molecules of malonyl-CoA. The enzyme stilbene (or resveratrol) synthase is not very specific and can also accept other CoA esters, aliphatic as well as aromatic ones as primers for poylyketide synthesis including substrates not being present in plants [PMID 12620343] [PMID 11432743]. It is therefore considered as one of the major generators of carbon skeleton diversity in natural products. A common observation for this type of reactions is the occurrence of derailment products such as bis-noryangonin and p-coumaroyltriacetic acid lactone. The formation of bis-noryangonin has been detected in most stilbene synthase catalyzed reactions [PMID 12620343] [PMID 11432743] and has been described as an artificial bye-product of the chalcone/stilbene synthase reaction after the addition of 2 malonyl-CoA [PMID 1155951]. However, the enzyme responsible for the catalysis of bisnoryangonin, i.e. styrylpyrone synthase has been partially purified from Equisetum arvense and demonstrated to be different from chalcone oder stilbene synthase. The enzyme also accepts with lower efficiency caffeoyl-CoA which leads to the formation of hispidin (hispidin) representing another styrylpyrone detected in this more primitive gametophyte. The formation of p-coumaroyltriacetic acid lactone is catalyzed by a novel enzyme distinct from stilbene synthase [PMID 10469148]. The enzyme converts p-coumaryl-CoA and 3 molecules of malonyl-CoA to a novel pyrone, a linear tetraketide which has been elongated but not cyclized, i.e. p-coumaroyltriacetate. The final cyclization to p-coumaryltriacetic acid lactone occurs spontaneously. The polyketide type III synthase (PKS III) from Polygonum cuspidatum represents yet another type in this superfamily. In contrast to almost all PKS III proteins which have 1 intron in their gene structure, the PKS III encoded by PKS2 from Polygonum has 3 introns. Moreover, the highly conserved L-phenylalanine 'gatekeeper' residues Phe215 and Phe265 in the active site of PKS IIIs were replaced by L-leucine and L-cysteine in PKS2. Interestingly, the PKS2 encoded protein shows a different substrate specificity in dependence on the pH conditions, at physiological normal pH (6.5-8.5) the recombinant enzyme acted as p-coumaryltriacetic lactone synthase (CTAS) forming predominantly 4-coumaroyltriacetate and 4-coumaroyltriacetate lactone (this pathway). In contrast to that, at a higher pH of 9.0-9.5, the PKS2 mainly catalyzed the formation of 4-hydroxybenzalacetone| after only one round of condensation, hence acting as benzalacetone synthase (BAS) (see raspberry ketone biosynthesis) [PMID 18998157].
